Curated chemical-gene interactions, Comparative Toxicogenomics Database
Organism: Bos taurus

The compound results in increased activity of protein:
- CASP8, CASP9 (PMID 26375285)

The compound results in decreased phosphorylation of protein:
- CREB1 (PMID 18309289)

The compound results in decreased expression of protein:
- NOS3 (PMID 18309289)

Interactions in context:
- Acetylcysteine inhibits the reaction [[epigallocatechin gallate co-treated with the compound] affects the localization of BAX protein] (PMID 26375285)
- CAT protein inhibits the reaction [[epigallocatechin gallate co-treated with the compound] affects the localization of BAX protein] (PMID 26375285)
- [epigallocatechin gallate co-treated with the compound] affects the localization of BAX protein (PMID 26375285)
- Acetylcysteine inhibits the reaction [[epigallocatechin gallate co-treated with the compound] results in increased activity of CASP3 protein] (PMID 26375285)
- [epigallocatechin gallate co-treated with the compound] results in increased activity of CASP3 protein (PMID 26375285)
- Acetylcysteine inhibits the reaction [epigallocatechin gallate promotes the reaction [the compound results in increased activity of CASP8 protein]] (PMID 26375285)
- epigallocatechin gallate promotes the reaction [the compound results in increased activity of CASP8 protein] (PMID 26375285)
- Acetylcysteine inhibits the reaction [epigallocatechin gallate promotes the reaction [the compound results in increased activity of CASP9 protein]] (PMID 26375285)
- epigallocatechin gallate promotes the reaction [the compound results in increased activity of CASP9 protein] (PMID 26375285)
- benzyloxycarbonylleucyl-leucyl-leucine aldehyde inhibits the reaction [[epigallocatechin gallate co-treated with the compound] results in decreased expression of CAT protein] (PMID 26375285)
- CAT protein inhibits the reaction [[epigallocatechin gallate co-treated with the compound] results in increased cleavage of PARP1 protein] (PMID 26375285)
- [epigallocatechin gallate co-treated with the compound] results in decreased expression of and results in decreased activity of CAT protein (PMID 26375285)
- pyrazolanthrone inhibits the reaction [[epigallocatechin gallate co-treated with the compound] results in decreased expression of and results in decreased activity of CAT protein] (PMID 26375285)
- [the compound co-treated with Dimercaprol] results in decreased activity of DMAC2L protein (PMID 6116711)
- dithiol inhibits the reaction [[the compound co-treated with Dimercaprol] results in decreased activity of DMAC2L protein] (PMID 6116711)
- 8-Bromo Cyclic Adenosine Monophosphate inhibits the reaction [[the compound results in decreased expression of NOS3 protein] which results in decreased chemical synthesis of Nitric Oxide] (PMID 18309289)
- [the compound results in decreased expression of NOS3 protein] which results in decreased chemical synthesis of Nitric Oxide (PMID 18309289)
- [epigallocatechin gallate co-treated with the compound] results in increased cleavage of PARP1 protein (PMID 26375285)
- 8-Bromo Cyclic Adenosine Monophosphate inhibits the reaction [[the compound results in decreased abundance of Cyclic AMP] which results in decreased activity of PRKACA protein] (PMID 18309289)
- [the compound results in decreased abundance of Cyclic AMP] which results in decreased activity of PRKACA protein (PMID 18309289)

Effects on cell and tissue processes:
- Acetylcysteine inhibits the reaction [[epigallocatechin gallate co-treated with the compound] results in increased apoptotic process], in Aorta, Endothelial Cells, Cells, Cultured (PMID 26375285)
- CAT protein inhibits the reaction [[epigallocatechin gallate co-treated with the compound] results in increased apoptotic process], in Aorta, Endothelial Cells, Cells, Cultured (PMID 26375285)
- [epigallocatechin gallate co-treated with the compound] results in increased apoptotic process, in Aorta, Endothelial Cells, Cells, Cultured (PMID 26375285)
- pyrazolanthrone inhibits the reaction [[epigallocatechin gallate co-treated with the compound] results in increased apoptotic process], in Aorta, Endothelial Cells, Cells, Cultured (PMID 26375285)
- the compound results in increased cell death, in Aorta, Endothelial Cells, Cells, Cultured (PMID 26375285)
- the compound results in decreased cell population proliferation, in Aorta, Endothelial Cells, Cells, Cultured (PMID 25420466)
- [epigallocatechin gallate co-treated with the compound] results in increased lipid catabolic process, in Aorta, Endothelial Cells, Cells, Cultured (PMID 26375285)
- CAT protein inhibits the reaction [[epigallocatechin gallate co-treated with the compound] results in increased reactive oxygen species biosynthetic process], in Aorta, Endothelial Cells, Cells, Cultured (PMID 26375285)
- [epigallocatechin gallate co-treated with the compound] results in increased reactive oxygen species biosynthetic process, in Aorta, Endothelial Cells, Cells, Cultured (PMID 26375285)
- pyrazolanthrone inhibits the reaction [[epigallocatechin gallate co-treated with the compound] results in increased reactive oxygen species biosynthetic process], in Aorta, Endothelial Cells, Cells, Cultured (PMID 26375285)
- the compound results in increased superoxide dismutase activity, in Aorta, Endothelial Cells, Cells, Cultured (PMID 26375285)
- [epigallocatechin gallate co-treated with the compound] results in increased superoxide dismutase activity, in Aorta, Endothelial Cells, Cells, Cultured (PMID 26375285)

Compound: arsenite (MeSH C015001)
